Relations of Homo sapiens SMIM20 in Comparative Toxicogenomics Database, through Pathway Commons
Gene-to-gene relations here were derived automatically, often by joining two papers through a shared chemical. They need not mean that one gene acts on the other.

SMIM20 controls expression of CCL2 [PMID 32017913]; ICAM1 [PMID 32017913]; IL6 [PMID 32017913]; MMP2 [PMID 32017913]; MMP9 [PMID 32017913]; MYD88 [PMID 32017913]; TLR4 [PMID 32017913]; VCAM1 [PMID 32017913].
SMIM20 is affected by all-trans-retinoic acid [PMID 21934132, 33167477]; bisphenol A [PMID 25181051, 30524225, 30903817]; dicrotophos [PMID 28302478]; diethylstilbestrol [PMID 36621641]; perfluorooctanoic acid [PMID 26879310]; quercetin [PMID 21632981]; sodium arsenite [PMID 34032870]; testosterone [PMID 33359661]; valproic acid [PMID 25979313].